Possible Homo sapiens genes, matched automatically to the figure's text: ARL11, NQO1, GCLC, TNF, IL18, SNAI1, SNAI2, EGF, EGFR, STAT3, JAK2, IL6ST

Caption: The role of FXR in four lung diseases. (A) FXR alleviates lung injury by inhibiting the inflammatory response and oxidative stress, and maintaining the integrity of endothelial and epithelial barriers. (B) FXR protects the lung from LI/RI by regulating related p-AMPKα/Nrf2-mediated oxidative stress, Cyt-C-mediated apoptosis, and the NF-κB mediated inflammatory response. (C) FXR inhibits or promotes pulmonary fibrosis by inhibiting inflammation, oxidative stress, and alveolar EMT or mediating BA-induced EMT, lung fibroblast activation, and the production of α-SMA and vimentin. (D) As a proto-oncogene, FXR promotes the occurrence and development of lung cancer by establishing an immunosuppressive microenvironment, inhibiting the transcription of PD-L1, and activating the Jak2/STAT3 signaling pathway to promote the migration, invasion, and angiogenesis of NSCLC cells. Created with BioRender.com. FXR, farnesoid X receptor; NF-κB, nuclear factor kappa-B; MAPK, mitogen-activated protein kinase; iNOS, inducible nitric oxide synthase; HO-1, heme oxygenase-1; PI3K/Akt, phosphatidylinositol 3-kinase/protein kinase B; COX-2, cyclooxygenase-2; ARL11, ADP-ribosylation factor-like protein 11; SHP, small heterodimer chaperone; ERK1/2, extracellular regulated protein kinases 1/2; JNK, c-Jun N-terminal kinase; TNF-α, tumor necrosis factor-alpha; IL-6, interleukin-6; MCP-1, monocyte chemotactic protein 1; LI/RI, lung ischemia/reperfusion injury; Nrf2, nuclear erythroid factor 2-related factor 2; NQO1, NAD(P)H quinone dehydrogenase 1; GCLC, glutamate-cysteine ligase catalytic subunit; Cyt-C, cytochrome C; BA, bile acid; α-SMA, α-smooth muscle actin; TGF-β1, transforming growth factor-β1; CTGF, connective tissue growth factor; EGF, epidermal growth factor; PDGF, platelet-derived growth factor; SNAI1, zinc finger transcription factor 1; SNAI2, zinc finger transcription factor 2; EMT, epithelial-mesenchymal transition; PD-L1, programmed death ligand 1; FXRE, FXR response element; Jak2, Janus kinases-2; STAT3, signal transducer and activator of transcription-3; NSCLC, non-small cell lung cancer
Paper: Farnesoid X receptor (FXR) as a potential therapeutic target for lung diseases: a narrative review. Yangyang Cao, et al. J Thorac Dis. 2024 Nov 29;16(11). PMC11635231, F3
Pathway figure: FXR in four lung diseases
